L-ornithine biosynthesis I (MetaCyc pathway; reactions matched in BKMS-react)

1. N2-acetyl-L-ornithine + H2O = acetate + L-ornithine
   enzyme: N-acyl-aliphatic-L-amino acid amidohydrolase (EC 3.5.1.14) [Homo sapiens ACY1, PM20D1; Mus musculus Acy1, Pm20d1]; acetylornithine deacetylase (EC 3.5.1.16) [Escherichia coli K-12 argE; Arabidopsis thaliana At4g17830]; acyl-lysine deacylase (EC 3.5.1.17); acetylcitrulline deacetylase (EC 3.5.1.B4); glutamate N-acetyltransferase (EC 2.3.1.35) [Saccharomyces cerevisiae S288C ARG7; Arabidopsis thaliana At2g37500; Bacillus subtilis subsp. subtilis str. 168 argJ]
   note: natural substrates
   ids: KEGG R00669; MetaCyc ACETYLORNDEACET-RXN; SABIO-RK 1049; BRENDA BR19236
2. N2-acetyl-L-ornithine + 2-oxoglutarate = N-acetyl-L-glutamate 5-semialdehyde + L-glutamate
   enzyme: acetylornithine transaminase (EC 2.6.1.11) [Saccharomyces cerevisiae S288C ARG8; Escherichia coli K-12 argD; Arabidopsis thaliana WIN1; Bacillus subtilis subsp. subtilis str. 168 argD]; ornithine aminotransferase (EC 2.6.1.13) [Homo sapiens OAT; Mus musculus Oat; Saccharomyces cerevisiae S288C CAR2; Arabidopsis thaliana DELTA-OAT; Bacillus subtilis subsp. subtilis str. 168 rocD]
   note: natural substrates
   ids: KEGG R02283; MetaCyc ACETYLORNTRANSAM-RXN; SABIO-RK 2248; BRENDA BR48055
3. acetyl-CoA + L-glutamate = CoA + N-acetyl-L-glutamate
   enzyme: amino-acid N-acetyltransferase (EC 2.3.1.1) [Homo sapiens NAGS; Mus musculus Nags; Saccharomyces cerevisiae S288C ARG7, ARG2; Escherichia coli K-12 argA; Arabidopsis thaliana At2g37500, NAGS1, NAGS2; Bacillus subtilis subsp. subtilis str. 168 argJ]; aspartate N-acetyltransferase (EC 2.3.1.17) [Homo sapiens ASPNAT; Mus musculus Aspnat]; phosphinothricin acetyltransferase (EC 2.3.1.183) [Bacillus subtilis subsp. subtilis str. 168 ywnH]; acetylglutamate kinase (EC 2.7.2.8) [Saccharomyces cerevisiae S288C ARG5,6; Escherichia coli K-12 argB; Arabidopsis thaliana NAGK; Bacillus subtilis subsp. subtilis str. 168 argB]; carbamoyl-phosphate synthase (ammonia) (EC 6.3.4.16) [Homo sapiens CPS1, CAD; Mus musculus Cps1, Cad; Saccharomyces cerevisiae S288C CPA2, URA2; Escherichia coli K-12 carB; Arabidopsis thaliana CARB; Bacillus subtilis subsp. subtilis str. 168 pyrAB, carB]
   note: natural substrates
   ids: KEGG R00259; MetaCyc N-ACETYLTRANSFER-RXN; SABIO-RK 764; BRENDA BR43962
4. N-acetyl-L-glutamate 5-semialdehyde + NADP+ + phosphate = N-acetyl-L-glutamyl 5-phosphate + NADPH + H+
   enzyme: N-acetyl-gamma-glutamyl-phosphate reductase (EC 1.2.1.38) [Saccharomyces cerevisiae S288C ARG5,6; Escherichia coli K-12 argC; Arabidopsis thaliana At2g19940; Bacillus subtilis subsp. subtilis str. 168 argC]
   note: natural substrates
   ids: KEGG R03443; MetaCyc N-ACETYLGLUTPREDUCT-RXN; BRENDA BR36780
5. ATP + N-acetyl-L-glutamate = ADP + N-acetyl-L-glutamyl 5-phosphate
   enzyme: acetylglutamate kinase (EC 2.7.2.8) [Saccharomyces cerevisiae S288C ARG5,6; Escherichia coli K-12 argB; Arabidopsis thaliana NAGK; Bacillus subtilis subsp. subtilis str. 168 argB]
   note: natural substrates
   ids: KEGG R02649; MetaCyc ACETYLGLUTKIN-RXN; SABIO-RK 2545; BRENDA BR47830
Gene names in square brackets are Swiss-Prot proteins with that EC number.